Organism: Mus musculus
Source: miRTarBase
Content: experimentally tested microRNA to target interactions; genes are those of the organism named

Repressed targets with strong evidence (5):
- Creb1 (cAMP responsive element binding protein 1): Luciferase reporter assay, Northern blot, qRT-PCR, Western blot; PMID 24238035
- Foxo1 (forkhead box O1): Luciferase reporter assay; Luciferase reporter assay, qRT-PCR; PMID 28400445, 31526292
- Ppara (peroxisome proliferator activated receptor alpha): Luciferase reporter assay, Northern blot, qRT-PCR, Western blot; PMID 24238035
- Prdm16 (PR domain containing 16): Luciferase reporter assay, Northern blot, qRT-PCR, Western blot; PMID 24238035
- Zc3h12a (zinc finger CCCH type containing 12A): Luciferase reporter assay; PMID 26295043

microRNA: mmu-miR-27a-5p
